Filip1 mouse PMID:39961470
Organism: Mus musculus
Type: Gene Ontology causal activity model

Activities:
1. activity of Filip1 [PMID 39961470]
   occurs in: neuron [PMID 39961470]; dorsal root ganglion [PMID 39961470]
2. activity of Filip1 [PMID 39961470]
   is causally upstream of or within neuromuscular process [PMID 39961470]
3. activity of Filip1 [PMID 39961470]
   is causally upstream of or within sensory perception of pain [PMID 39961470]

Gene products: Filip1